A compound

## Properties
- Formula: C19H24O7
- Exact mass: 364.1522
- Mol weight: 364.39

## Reactions
- Gibberellin A1 + 2-Oxoglutarate + Oxygen <=> this compound + Succinate + CO2 (R03008, EC 1.14.11.13)
- this compound <=> Gibberellin A8-catabolite (R06345, EC 1.14.11.13)

## Pathways
- Diterpenoid biosynthesis (map00904)

## Classification
- Lipids > PR  Prenol lipids > PR01 Isoprenoids > PR0104 C20 isoprenoids (diterpenes) > PR010417 Gibberellins
- Phytochemical compounds > Terpenoids > Diterpenoids (C20) > Gibberellins

The compound described above: Gibberellin A8
KEGG compound C03579
Also called: 2beta-Hydroxygibberellin 1

## Cross-references
- CAS: 7044-72-6
- PubChem: 6371
- ChEBI: 28861
- LIPIDMAPS: LMPR0104170005
- KNApSAcK: C00000008
- J-GLOBAL: J4.745G
